Organism: Saccharomyces cerevisiae S288C
Source: CYC2008 curated catalogue

Subunits:
1. SLX5
2. SLX8

Method: Biochemical Activity
References: PMID 17848550

Complex: Slx5p/Slx8p complex